Caption: (A) Schematic representation of Gram-negative cell wall and the enzymes of the Raetz Kdo2-Lipid A biosynthetic pathway, highlighting the placement of LpxH in the pathway (). For clarity, the UDP that is attached to the terminal phosphate for substrates up to the LpxH reaction is omitted from the figure. The product of the depicted reactions is Kdo2-Lipid A which is subsequently decorated with a core-oligosaccharide, flipped to the periplasmic-facing leaflet of the inner membrane, the O-antigen added, and ultimately directed to the outer leaflet of the outer membrane to form the LPS (). (B) LpxH (UDP-2,3-diacylglucosamine hydrolase) catalyzes the fourth step in lipid A synthesis, hydrolyzing UDP-2,3-bis(3-hydroxymyristoyl) glucosamine to yield 2,3-bis(3-hydroxymyristoyl)-β-D-glucosaminyl 1-phosphate (lipid X) and uridine monophosphate.
Paper: Antibiotic class with potent in vivo activity targeting lipopolysaccharide synthesis in Gram-negative bacteria. Douglas L. Huseby, et al. Proc Natl Acad Sci U S A. 2024 Apr 9;121(15):e2317274121. PMC11009625, F1
Pathway figure: Antibiotic class with potent in vivo activity targeting lipopolysaccharide synthesis in Gram-negative bacteria
